Organism: Homo sapiens
Source: CORUM
Cell line: HEK293 cells
Purification: x-ray crystallography
Reference: PMID 19793963

Subunits (2):
- GRIN1 (glutamate ionotropic receptor NMDA type subunit 1): Glutamate receptor ionotropic, NMDA 1
- GRIN2C (glutamate ionotropic receptor NMDA type subunit 2C): Glutamate receptor ionotropic, NMDA 2C

Complex: NMDA receptor complex (GRIN1, GRIN2C)
NMDA receptors comprised of different NR2 subunits exhibit strikingly unique biophysical and pharmacological properties. The extracellular amino-terminal domain (ATD) of the NR2 subunit controls pharmacological and kinetic properties of recombinant NMDA receptors, such as agonist potency, deactivation time course, open probability (P(OPEN)), and mean open/shut duration (PMID: 19793963).
Synonyms: NR1-NR2C complex
Functions: NMDA glutamate receptor activity; glutamate binding
Disease: NMDA receptors play key roles in physiological processes, such as neuronal development, synaptic plasticity, and learning, as well as in a number of pathophysiological conditions including epilepsy, ischemic damage, neurodegenerative diseases, and psychiatric disorders (PMID: 19793963).
Drugs: Both memantine and ketamine inhibit NMDARs by occupying the NMDAR's ion channel and occluding current flow. Both drugs are open channel blockers: when the channel is closed, the drugs have little or no ability to enter an unblocked channel or to unbind after blocking the channel. Both drugs exhibit voltage dependence, entering the channel more quickly, leaving the channel more slowly, and inhibiting more effectively as a cell's membrane potential is hyperpolarized (PMID: 25462293). Acamprosate displayes only a weak antagonist activity against NMDA-induced currents in HEK-293 cells expressing NR1-1a/NR2A or NR1-1a/NR2B receptors (PMID: 11369029) and produces its anti-relapse effects via calcium (PMID: 24081303). The anticonvulsant felbamate blocks N-methyl-D-asparate (NMDA) receptors with NR1A subunit, and either the NR2A, NR2B or NR2C subunits (PMID: 10690753).
